Participants:
- 2,5-hexanedione: CHEBI:85014; formula C6H10O2, charge 0; SMILES CC(=O)CCC(C)=O
- 2 x NADPH [NADPH(4−)]: CHEBI:57783; formula C21H26N7O17P3, charge -4; SMILES NC(=O)C1=CN([C@@H]2O[C@H](COP(=O)([O-])OP(=O)([O-])OC[C@H]3O[C@@H](n4cnc5c(N)ncnc54)[C@H](OP(=O)([O-])[O-])[C@@H]3O)[C@@H](O)[C@H]2O)C=CC1
- 2 x H(+) [hydron]: CHEBI:15378; formula H, charge 1; SMILES [H+]
- (2S,5S)-hexanediol: CHEBI:231969; formula C6H14O2, charge 0; SMILES C[C@H](O)CC[C@H](C)O
- 2 x NADP(+) [NADP(3−)]: CHEBI:58349; formula C21H25N7O17P3, charge -3; SMILES NC(=O)c1ccc[n+]([C@@H]2O[C@H](COP(=O)([O-])OP(=O)([O-])OC[C@H]3O[C@@H](n4cnc5c(N)ncnc54)[C@H](OP(=O)([O-])[O-])[C@@H]3O)[C@@H](O)[C@H]2O)c1
Reaction SMILES (left to right): CC(=O)CCC(C)=O.NC(=O)C1=CN([C@@H]2O[C@H](COP(=O)([O-])OP(=O)([O-])OC[C@H]3O[C@@H](N4C=NC5=C4N=CN=C5N)[C@H](OP(=O)([O-])[O-])[C@@H]3O)[C@@H](O)[C@H]2O)C=CC1.NC(=O)C1=CN([C@@H]2O[C@H](COP(=O)([O-])OP(=O)([O-])OC[C@H]3O[C@@H](N4C=NC5=C4N=CN=C5N)[C@H](OP(=O)([O-])[O-])[C@@H]3O)[C@@H](O)[C@H]2O)C=CC1.[H+].[H+]>>C[C@H](O)CC[C@H](C)O.NC(=O)C1=CC=C[N+]([C@@H]2O[C@H](COP(=O)([O-])OP(=O)([O-])OC[C@H]3O[C@@H](N4C=NC5=C4N=CN=C5N)[C@H](OP(=O)([O-])[O-])[C@@H]3O)[C@@H](O)[C@H]2O)=C1.NC(=O)C1=CC=C[N+]([C@@H]2O[C@H](COP(=O)([O-])OP(=O)([O-])OC[C@H]3O[C@@H](N4C=NC5=C4N=CN=C5N)[C@H](OP(=O)([O-])[O-])[C@@H]3O)[C@@H](O)[C@H]2O)=C1
Status: approved, chemically balanced.

Enzymes curated in Swiss-Prot (1 proteins, 1 organisms):
- Saccharomyces cerevisiae (strain ATCC 204508 / S288c) (Baker's yeast): GRE2, NADPH-dependent methylglyoxal reductase GRE2 (Q12068; physiological direction left-to-right; experimental; PMID:20237665)

Literature: PMID:20237665

These participants make up RHEA:81719: 2,5-hexanedione + 2 NADPH + 2 H(+) = (2S,5S)-hexanediol + 2 NADP(+)
Gene Ontology function: GO:0004090 carbonyl reductase (NADPH) activity
Cross-references: MetaCyc RXN-14686
Specific form of: a secondary alcohol + NADP(+) = a ketone + NADPH + H(+) (RHEA:19257)
